MNXR142752: Core5 (Mucin O-Glycan) Export

Reaction: Core5 (MNXM16840) [side 1] = Core5 (MNXM16840) [side 2]
Mass and charge balanced. Transport between compartments.

The same reaction in each source database:
- BiGG CORE5t (Core5 (Mucin O-Glycan) Export): Core5 g [extracellular] = Core5 g [Golgi]
- BiGG DM_core5_g (Demand for Core5, Golgi Apparatus): Core5 g [model boundary] = Core5 g [Golgi]
- BiGG EX_core5_e (Exchange of Core 5 (Mucin O-Glycan)): Core5 g [model boundary] = Core5 g [extracellular]
- BiGG HMR_9660 (HMR 9660): Core5 g [extracellular] = Core5 g [cytosol]
- BiGG HMR_9669 (HMR 9669): Core5 g [cytosol] = Core5 g [Golgi]
